# UDP-N-acetyl-D-galactosamine <=> Glycolipid
KEGG reaction R01537

[Equation]
UDP-N-acetyl-D-galactosamine <=> Glycolipid

[Compounds]
* UDP-N-acetyl-D-galactosamine (C00203, C17H27N3O17P2)
* Glycolipid (C05005)
